Text mining of the figure suggests these Homo sapiens genes: VEGFD, VEGFB, PGF, VEGFA, VEGFC, TGFB1, TGFB2, TGFB3, CDH2, MBTPS1, TEK, FLT1, FLT4, KDR, PDGFB

Caption: Interactions between endothelial cells and pericytes via secretory actions. (1) TGF-β could be produced by both pericytes and endothelial cells, mainly mediating differentiation of pericytes and endothelial cells. It also activates proliferation of endothelial cells; (2) angiopoietin-1 (Ang-1) from PCs and angiopoietin-2 (Ang-2) from ECs could combine Tie-2 in ECs (although a low level of Tie2 expression has been detected in pericytes, only a mild physiological phenotype was found after deletion of Tie-2 in PCs. The role of Ang-1/Tie-2 signal in pericytes still remains controversial); (3) VEGF, mainly derived from mesenchymal cells (pericytes), is responsible for differentiation into pericytes. Similar to TGF-β, it could also trigger proliferation of ECs. VEGF ligands include VEGF-A, B, C, D, E and receptors mainly include VEGFR1 and VEGFR2. Normally, VEGFR1 binds to VEGF-A and B, while VEGFR2 binds to VEGF-A, C, D, and E; (4) PDGF-B, derived from endothelial cells, is found in angiogenic sprouts and remodeling arteries. It triggers migration and proliferation of pericytes via combination with PDGFR-β; (5) sphingosine-1-phosphate (S1P) is expressed in endothelial cells. Its signaling pathway strengthens the contacts between endothelial cells and N-cadherin, which induces migration of pericytes toward endothelial cells and further stabilizes the combination of two cells.
Paper: Emerging Role of Pericytes and Their Secretome in the Heart. Han Su, et al. Cells. 2021 Mar;10(3):548. PMC8001346, F1
Pathway figure: Interactions between endothelial cells and pericytes via secretory actions
